Text mining of the figure suggests these Homo sapiens genes: HEXA, PADI2, PSAP, ACE2, CTSA, CPA3, THOP1, NLN, MME, CMA1, CTSG, CTSZ, CTSO, FABP2, CPM, ACE, CPE, PRCP, SEC11C, CHGA, CHL1, ACADM, HMGCS2, AUH, GM2A, RNASET2, MAN2B1
Text mining of the figure suggests these Mus musculus genes: Hexa, Padi2, Psap, Ace2, Ctsa, Cpa3, Thop1, Nln, Mme, Cma1, Ctsg, Ctsz, Ctso, Fabp2, Cpm, Ace, Cpe, Prcp, Sec11c, Chga, Chl1, Acadm, Hmgcs2, Auh, Gm2a, pid, Man2b1

Caption: Pathways and protein–protein interaction network analysis of downregulated differentially expressed proteins (DEPs) in LMC. (A) KEGG pathway analysis of the LMC-specific downregulated DEPs. (B) The LMC-specific downregulated DEPs in the protein–protein interaction networks are shown as nodes (MS data presented as 128/130 ratios were matched to STRING networks). The depth of the green color indicates the ratio of protein abundance in LMC/LNMC. (C) The downregulated hub genes identified by the MCODE plug-in. (D) Functional analysis of the seven hub DEPs using the ClueGO plug-in by Cytoscape.
Paper: Comprehensive Proteomic Analysis of Colon Cancer Tissue Revealed the Reason for the Worse Prognosis of Right-Sided Colon Cancer and Mucinous Colon Cancer at the Protein Level. Yanyu Chen, et al. Curr Oncol. 2021 Oct;28(5):3554-3572. PMC8482240, F7
Pathway figure: Comprehensive Proteomic Analysis of Colon Cancer Tissue Revealed the Reason for the Worse Prognosis of Right-Sided Colon Cancer and Mucinous Colon Cancer at the Protein Level
